Organism: Pseudomonas aeruginosa PAO1
Source: PAMDB

Proteins:
D-alanine--D-alanine ligase A (ddlA, PA4201); D-alanine--D-alanine ligase B (ddlB, PA4410); D-alanyl-D-alanine carboxypeptidase dacC (dacC, PA3999); Penicillin-binding protein 1B (mrcB, PA4700); Penicillin-binding protein 1C (pbpC, PA2272); Peptidoglycan synthase ftsI (ftsI, PA4418); Phospho-N-acetylmuramoyl-pentapeptide-transferase (mraY, PA4415); UDP-N-acetylenolpyruvoylglucosamine reductase (murB, PA2977); UDP-N-acetylglucosamine 1-carboxyvinyltransferase (murA, PA4450); UDP-N-acetylglucosamine--N-acetylmuramyl-(pentapeptide) pyrophosphoryl-undecaprenol N-acetylglucosamine transferase (murG, PA4412); UDP-N-acetylmuramate--L-alanine ligase (murC, PA4411); UDP-N-acetylmuramoyl-L-alanyl-D-glutamate--2,6-diaminopimelate ligase (murE, PA4417); UDP-N-acetylmuramoyl-tripeptide--D-alanyl-D-alanine ligase (murF, PA4416); UDP-N-acetylmuramoylalanine--D-glutamate ligase (murD, PA4414); Undecaprenyl-diphosphatase (uppP, PA1959); Virulence factor mviN homolog (mviN, PA4562)

Metabolites:
ADP; Adenosine triphosphate; D-Alanine; D-Alanyl-D-alanine; D-Glutamic acid; Di-trans,poly-cis-undecaprenyl phosphate; Hydrogen ion; L-Alanine; Meso-2,6-Diaminoheptanedioate; Mur2Ac(oyl-L-Ala-gamma-D-Glu-L-Lys-D-Ala-D-Ala)-diphosphoundecaprenol; MurAc(oyl-L-Ala-D-gamma-Glu-L-Lys-D-Ala-D-Ala)-diphospho-undecaprenol; NADP; NADPH; Phosphate; Phosphoenolpyruvic acid; UDP-Mur2Ac(oyl-L-Ala-gamma-D-Glu-L-Lys-D-Ala-D-Ala); UDP-N-Acetyl-3-(1-carboxyvinyl)-D-glucosamine; UDP-N-Acetylmuraminate; UDP-N-Acetylmuramoyl-L-alanine; UDP-N-Acetylmuramoyl-L-alanyl-D-gamma-glutamyl-meso-2,6-diaminopimelate; UDP-N-Acetylmuramoyl-L-alanyl-D-glutamate; UDP-N-Acetylmuramoyl-L-alanyl-D-glutamyl-L-lysyl-D-alanyl-D-alanine; UDP-N-Acetylmuramoyl-L-alanyl-D-glutamyl-meso-2,6-diaminoheptanedioate; UDP-N-Acetylmuramoyl-L-alanyl-gamma-D-glutamyl-L-lysine; Undecaprenyl diphosphate; Undecaprenyl-diphospho-N-acetylmuramoyl-(N-acetylglucosamine)-L-alanyl-D-glutamyl-meso-2,6-diaminopimeloyl-D-alanyl-D-alanine; Undecaprenyl-diphospho-N-acetylmuramoyl-(N-acetylglucosamine)-L-alanyl-gamma-D-glutamyl-L-lysyl-D-alanyl-D-alanine; Undecaprenyl-diphospho-N-acetylmuramoyl-L-alanyl-D-glutamyl-meso-2,6-diaminopimeloyl-D-alanyl-D-alanine; Uridine 5'-diphosphate; Uridine 5'-monophosphate; Uridine diphosphate-N-acetylglucosamine; Water

Pathway: Peptidoglycan biosynthesis (pae00550)